Text mining of the figure suggests these Homo sapiens genes: WWOX, EGF, CCL18, EGFR, SMYD2, STAT3, TRIM14, DPF3, TFEB, BAX

Caption: Advances of the STAT3 signaling pathways involving breast cancer proliferation and apoptosis. Classical IL-6 /JAK/STAT3 pathways can activate the transcription of cyclin D-1, c-myc, bcl-2 and Bax to promote the proliferation and inhibit the apoptosis of breast cancer. miR-125a, miR-25-3p and p16 can promote the binding of IL-6 to its receptors, whereas Wwox has the opposite effect. CCL-18 binding to its receptor can activate the phosphorylation of STAT3, which can be inhibited by IL-32θ. The circuit loop of phosphorylated STAT3, TMEM16A and EGF leads to continuous activation of STAT3. miR-93-5p, SMYD2, TRIM14 and PKT-M2 induce the activation of STAT3, whereas miR-124 and miR-9 inhibit the activation of STAT3 and breast cancer proliferation. Let-7a-5p, hnRN-A and phosphorylated STAT3 dimers form a circuit loop to upregulate PKM2 and promote the proliferation and inhibit the apoptosis of breast cancer cells. DPF3 suppressed by phosphorylated STAT3 can promote breast cancer proliferation. Additionally, transcription factor EB (TFEB) can combine with phosphorylated STAT3 dimers to promote the transcription of target genes involved in breast cancer proliferation
Paper: Role of STAT3 signaling pathway in breast cancer. Jia-hui Ma, et al. Cell Commun Signal. 2020;18:33. PMC7048131, Fig. 3
Pathway figure: Advances of the STAT3 signaling pathways involving breast cancer proliferation and apoptosis
